# gap junction beta-3 protein
KEGG ortholog K07622
Symbol: GJB3, CX31

Diseases:
  Deafness, autosomal dominant (H00604)
  Deafness, autosomal recessive (H00605)
  Erythrokeratodermia variabilis (H00710)

Functional classification:
  KEGG Orthology (KO) > Brite Hierarchies > Protein families: signaling and cellular processes > Transporters
  Transporters > Other transporters > Pores ion channels

Genes in model organisms:
  Homo sapiens (human): GJB3
  Mus musculus (house mouse): Gjb3
  Rattus norvegicus (rat): Gjb3
  Danio rerio (zebrafish): gjb3

Cross-references:
  GO: 0005243
  TC: 1.A.24.1.10

References:
  Wenzel K et al. Human gap junction protein connexin31: molecular cloning and expression analysis. Biochem Biophys Res Commun 248:910-5 (1998) PMID:9704026
